GUCY1B1: pathway-derived functional interactions
Reactome functional interaction network. Organism: Homo sapiens.

GUCY1B1 is acted on by [expression control] NFIC.
GUCY1B1 is functionally linked, without direction, to [same complex, same reaction] GUCY1A1, GUCY1A2.
GUCY1B1 is functionally linked, without direction, to [same reaction] GUCY1B2.